Pathway figure: Inhibition of the Wnt/Beta-catenin signaling pathway reduces autophagy levels in complement treated podocytes
Paper: Inhibition of the Wnt/β-catenin signaling pathway reduces autophagy levels in complement treated podocytes. Zhaocheng Dong, et al. Exp Ther Med. 2021 Jul;22(1):737. PMC8138266, F5
Automatic matches of the figure's words to Homo sapiens gene names (unchecked): LRP6, LRP5, GSK3B, CAT

Caption: Schematic diagram of the mechanism of the effect of C5b-9 on Wnt/β-catenin signaling pathway and autophagy in glomerular epithelial cells. After the activation of Wnt/β-catenin signaling pathway by C5b-9, GSK3 was weakened, thus might playing an indirect inhibitory effect on autophagy. However, C5b-9 also damaged Akt while activating the Canonical Wnt pathway in glomerular epithelial cells, leading to the activation of autophagy ultimately. C5b-9 group. C5b-9, complement 5b-9; GSK3, glycogen synthase kinase 3; AKT, protein kinase B; PKA, protein kinase A; +P, phosphorylation; β-cat, β-catenin.
